Organism: Homo sapiens

Regulation collected from pathway and interaction resources:
AR (Androgen receptor) regulates transcription of [this gene product] [HTRIdb; PMID 20610535]
Binding partners, no direction known: FKBP5 [HINT, IntAct, Lit-BM-17; PMID 33961781, 25036637, 23602568, 26186194]; HSP90AA1 [HINT, Lit-BM-17; PMID 33961781, 22939624, 25036637, 26186194]

Intercellular roles and location: intracellular, receptor

Target: CDK15
Identifier: Q96Q40
Protein name: Cyclin-dependent kinase 15